Pathway: pentose phosphate pathway
Organism: Burkholderia mallei (strain SAVP1)

Class: Carbohydrate degradation

Sub-pathway: D-ribose 5-phosphate from D-ribulose 5-phosphate (non-oxidative stage)
Step 1 of 1: Ribose-5-phosphate isomerase A, gene rpiA (BMASAVP1_A1743), UniProt A1V4B2, EC 5.3.1.6
  aldehydo-D-ribose 5-phosphate = D-ribulose 5-phosphate [RHEA:14657]
  Function: Catalyzes the reversible conversion of ribose-5-phosphate to ribulose 5-phosphate.
  Evidence for the pathway: by sequence model

Sub-pathway: D-glyceraldehyde 3-phosphate and beta-D-fructose 6-phosphate from D-ribose 5-phosphate and D-xylulose 5-phosphate (non-oxidative stage)
Step 2 of 3: Transaldolase, gene tal (BMASAVP1_A1013), UniProt A1V2A0, EC 2.2.1.2
  D-sedoheptulose 7-phosphate + D-glyceraldehyde 3-phosphate = D-erythrose 4-phosphate + beta-D-fructose 6-phosphate [RHEA:17053]
  Location: Cytoplasm
  Function: Transaldolase involved in the non-oxidative phase in the pentose phosphate pathway. Catalyzes the reversible conversion of sedoheptulose-7-phosphate and D-glyceraldehyde 3-phosphate into erythrose-4-phosphate and beta-D-fructose 6-phosphate. Transaldolase is important for the balance of metabolites in the pentose-phosphate pathway.
  Evidence for the pathway: by sequence model
